TAF1C (Homo sapiens): relations recorded in Comparative Toxicogenomics Database

TAF1C is affected by 2,2',5,5'-tetrachlorobiphenyl [PMID 36804509]; FR900359 [PMID 37730182]; N(alpha)-methyl-L-tryptophan [PMID 31054353]; aristolochic acid A [PMID 33212167]; atrazine [PMID 22378314]; benzo[a]pyrene [PMID 17879257, 19770486, 27901495]; bisphenol A [PMID 25047013, 32145629, 33296240]; caffeine [PMID 35688186]; cisplatin [PMID 27594783]; coumarin [PMID 35688186]; doxorubicin [PMID 29803840]; ellagic acid [PMID 12002526]; ivermectin [PMID 32959892]; sunitinib [PMID 31533062]; valproic acid [PMID 29154799].